# C1x-C2b:*-*:C1y+C5x-C2b+C5a; C1y-C2b:O2x-*:C1x+C8y-C2b+C8y; O2x-O1a:C1y-*:C8y-C8y
KEGG reaction class RC00718 (atom-type changes at the reaction centre, the different atoms and the matched atoms)

[Substrate-product pairs]
  Naringenin / Naringenin chalcone
  Flavanone / 2'-Hydroxychalcone
  Eriodictyol / Eriodictyol chalcone
  Butein / Butin
  Isoliquiritigenin / Liquiritigenin
  Homoeriodictyol / Homoeriodictyol chalcone
  Naringin / Naringin chalcone
  Pinocembrin / Pinocembrin chalcone

[Reactions]
  Naringenin <=> Naringenin chalcone (R02446)
  Flavanone <=> 2'-Hydroxychalcone (R02898)
  Isoliquiritigenin <=> Liquiritigenin (R06556)
  Pinocembrin chalcone <=> Pinocembrin (R07990)
  Eriodictyol chalcone <=> Eriodictyol (R07991)
  Homoeriodictyol chalcone <=> Homoeriodictyol (R07992)
  Butein <=> Butin (R07995)
  Naringin chalcone <=> Naringin (R08024)

[Pathways]
  Flavonoid biosynthesis (rn00941)
  Metabolic pathways (rn01100)
  Biosynthesis of secondary metabolites (rn01110)

[Orthologs]
  chalcone isomerase [EC:5.5.1.6] (K01859)
